Nepafenac Action Pathway
Source: PathBank, through Pathway Commons. Organism: Homo sapiens.
Genes (29): AKR1C3, ALOX12, ALOX12B, ALOX15, ALOX15B, ALOX5, CBR1, CYP2B6, CYP2C8, CYP2E1, CYP2J2, CYP2U1, CYP4A11, CYP4F2, CYP4F3, CYP4F8, EPHX2, GGT1, GPX1, LTA4H, LTC4S, PLA2G4B, PRXL2B, PTGDS, PTGES, PTGIS, PTGS1, PTGS2, TBXAS1
Small molecules (65): (5Z,11Z,14Z)-8,9-dihydroxyicosatrienoic acid; (5Z,8Z,11Z)-14,15-dihydroxyicosatrienoic acid; (5Z,8Z,14Z)-11,12-dihydroxyicosatrienoic acid; 1-myristoyl-sn-glycero-3-phosphocholine; 11,12,15-THETA; 11,12-EET; 11,14,15-trihydroxy-(5Z,8Z,12E)-icosatrienoic acid; 11-dehydro-thromboxane B2; 11-epi-prostaglandin F2alpha; 11H-14,15-EETA; 12(R)-HETE; 12(R)-HPETE; 12(S)-HETE; 12(S)-HPETE; 12-dehydro-leukotriene B4; 12-oxo-ETE; 13,14-dihydro-Delta(12)-prostaglandin J2; 14,15-EET; 15(S)-HETE; 15(S)-HPETE; 15-deoxy-Delta(12,14)-prostaglandin J2; 15H-11,12-EETA; 16(R)-HETE; 19(S)-HETE; 2,3-dinor-8-epi-prostaglandin F1alpha; 2,3-dinor-8-epi-prostaglandin F2alpha; 20-HETE; 20-hydroxy-20-oxoleukotriene B4; 20-hydroxy-leukotriene B4; 5(S)-HETE; 5,6-DHET; 5,6-EET; 5,6-Ep-15S-HETE; 5-HPETE; 5-oxo-ETE; 6-oxoprostaglandin E1; 6-oxoprostaglandin F1alpha; 8(S)-HETE; 8(S)-HPETE; 8,9-EET; 8beta-prostane; L-glutamic acid; Lecithin; PC(14:0/20:4(5Z,8Z,11Z,14Z)); arachidonic acid; dioxygen; glutathione; glutathione disulfide; leukotriene A4; leukotriene B4; leukotriene C4; leukotriene D4; prostaglandin A2; prostaglandin B2; prostaglandin C2; prostaglandin D2; prostaglandin E2; prostaglandin F2alpha; prostaglandin G2; prostaglandin H2; prostaglandin I2; prostaglandin J2; thromboxane A2; thromboxane B2; water
These relations were computed from reaction records, so a cited paper may support only one of the underlying steps.

Relations between its molecules:
ALOX15 catalyses a step that precedes the step catalysed by GPX1 [PMID 1662607, 2217179, 2318885, 2377602, 2501828, 6816802 and 6 more].
ALOX5 catalyses a step that precedes the step catalysed by GPX1 [PMID 3006030, 3118366, 3164719, 6816802, 8428933, 10549853 and 3 more]; LTA4H [PMID 1897988, 2995393, 3006030, 3118366, 3164719, 6322165 and 13 more].
PLA2G4B catalyses a step that precedes the step catalysed by ALOX12, ALOX15, ALOX15B, ALOX5.
PTGDS catalyses a step that precedes the step catalysed by AKR1C3 [PMID 8093029].
PTGS1 catalyses a step that precedes the step catalysed by PTGES [PMID 1907252, 10922363, 11847219, 14511332]; PTGIS [PMID 1380156, 1907252, 2120373, 2491846, 4514999, 7947975 and 4 more]; PTGS2 [PMID 1380156, 4514999, 4521806, 4776443, 7947975, 9139685 and 9 more]; TBXAS1 [PMID 945611, 1380156, 1907252, 4514999, 7925341, 7947975 and 4 more].
PTGS2 catalyses a step that precedes the step catalysed by PTGES [PMID 1907252, 10922363, 11847219, 14511332, 16373578]; PTGIS [PMID 1380156, 1907252, 2120373, 2491846, 4514999, 7947975 and 5 more]; PTGS1 [PMID 1380156, 4514999, 4521806, 4776443, 7947975, 9139685]; TBXAS1 [PMID 945611, 1380156, 4514999, 7925341, 7947975, 9139685 and 4 more].
5-HPETE is consumed under control of ALOX5, GPX1.
Each of Lecithin, PC(14:0/20:4(5Z,8Z,11Z,14Z)), 1-myristoyl-sn-glycero-3-phosphocholine is consumed under control of PLA2G4B.
11,12-EET is consumed under control of EPHX2.
dioxygen is consumed under control of CYP2U1, CYP4A11, CYP4F8.
prostaglandin E2 is consumed under control of CBR1 [PMID 7005231, 18493841].
prostaglandin H2 is consumed under control of PRXL2B [PMID 18006499, 20950588]; PTGDS [PMID 20667974]; PTGES [PMID 10922363, 12835322, 18682561]; PTGIS [PMID 15115769, 17641676]; TBXAS1 [PMID 7925341, 11297515, 11465543, 18264100].
prostaglandin D2 is consumed under control of AKR1C3 [PMID 3862115, 15047184, 19010312, 19997560, 20036328].
15(S)-HPETE is consumed under control of CYP2C8; GPX1 [PMID 2501828].
leukotriene B4 is consumed under control of CYP4F2 [PMID 9539102, 9799565].
leukotriene A4 is consumed under control of LTA4H [PMID 2995393, 6490615]; LTC4S [PMID 7937884, 8052639].
arachidonic acid is consumed under control of ALOX12B [PMID 30258081]; ALOX12 [PMID 17027136]; ALOX15B, CYP2E1, CYP2J2, CYP2U1, CYP4F8, PLA2G4B; ALOX15 [PMID 8305483, 23872364]; ALOX5 [PMID 18295198, 18951527, 30258081]; CYP2B6, CYP2C8 [PMID 12675279]; CYP4A11, CYP4F3 [PMID 30259074]; PTGS1 [PMID 9266823, 10718109, 12538810, 12545150, 16141368, 20933508]; PTGS2 [PMID 8621535, 9266823, 10718109, 12538810, 18297109, 21857970 and 1 more].
glutathione is consumed under control of GPX1 [PMID 10833429, 10919671, 12398934, 12829378, 23152058, 25047527]; LTC4S.
leukotriene C4 is consumed under control of GGT1 [PMID 6122208, 21447318].
prostaglandin G2 is consumed under control of PTGS1, PTGS2 [PMID 1380156, 4514999, 7947975, 9139685].
Each of 11H-14,15-EETA, 15H-11,12-EETA is consumed under control of CYP2C8.
Each of 14,15-EET, 5,6-EET, 8,9-EET is consumed under control of EPHX2 [PMID 12468260, 15096040].
5-HPETE is used to produce 5(S)-HETE, glutathione disulfide, leukotriene A4.
Each of Lecithin, PC(14:0/20:4(5Z,8Z,11Z,14Z)) is used to produce 1-myristoyl-sn-glycero-3-phosphocholine, arachidonic acid.
11,12-EET is used to produce (5Z,8Z,14Z)-11,12-dihydroxyicosatrienoic acid.
dioxygen is used to produce 20-HETE, water.
prostaglandin E2 is used to produce prostaglandin F2alpha [PMID 7005231, 18493841]; prostaglandin A2 [PMID 2717650, 5903721].
prostaglandin I2 is used to produce 6-oxoprostaglandin F1alpha [PMID 15115769].
prostaglandin H2 is used to produce prostaglandin E2 [PMID 10922363, 12835322, 18682561]; prostaglandin I2 [PMID 15115769, 17641676]; prostaglandin F2alpha [PMID 10622721, 14979715, 16475787, 18006499, 20950588]; prostaglandin D2 [PMID 11672424, 12627223, 20667974]; thromboxane A2 [PMID 7925341, 11465543].
prostaglandin D2 is used to produce prostaglandin J2 [PMID 11907120]; 11-epi-prostaglandin F2alpha [PMID 3862115, 15047184].
12(S)-HPETE is used to produce 12(S)-HETE [PMID 6816802, 8428933, 11115402]; 12-oxo-ETE.
thromboxane A2 is used to produce thromboxane B2 [PMID 1059088, 11297515].
15(S)-HPETE is used to produce 15(S)-HETE [PMID 2501828]; 11H-14,15-EETA, 15H-11,12-EETA, 5,6-Ep-15S-HETE, glutathione disulfide.
20-hydroxy-leukotriene B4 is used to produce 20-hydroxy-20-oxoleukotriene B4.
leukotriene B4 is used to produce 20-hydroxy-leukotriene B4 [PMID 9539102, 9799565]; 12-dehydro-leukotriene B4 [PMID 8394361, 8576264, 9461497].
leukotriene A4 is used to produce leukotriene B4 [PMID 2995393, 6490615]; leukotriene C4 [PMID 7937884, 8052639].
arachidonic acid is used to produce 11,12-EET, 12(R)-HPETE, 12(S)-HPETE, 14,15-EET, 15(S)-HPETE, 16(R)-HETE, 19(S)-HETE, 20-HETE, 5,6-EET, 5-HPETE, 8(S)-HPETE, 8,9-EET, 8beta-prostane, Lecithin, PC(14:0/20:4(5Z,8Z,11Z,14Z)), prostaglandin G2, water.
glutathione is used to produce 15(S)-HETE, 5(S)-HETE, glutathione disulfide, leukotriene C4.
leukotriene C4 is used to produce L-glutamic acid; leukotriene D4 [PMID 6122208, 21447318].
prostaglandin J2 is used to produce 13,14-dihydro-Delta(12)-prostaglandin J2 [PMID 11907120].
prostaglandin C2 is used to produce prostaglandin B2 [PMID 234423, 11301410].
prostaglandin G2 is used to produce prostaglandin H2 [PMID 1380156, 4514999, 7947975, 9139685].
prostaglandin A2 is used to produce prostaglandin C2 [PMID 234423, 11301410].
13,14-dihydro-Delta(12)-prostaglandin J2 is used to produce 15-deoxy-Delta(12,14)-prostaglandin J2 [PMID 11907120].
6-oxoprostaglandin F1alpha is used to produce 6-oxoprostaglandin E1.
5(S)-HETE is used to produce 5-oxo-ETE [PMID 1326548].
thromboxane B2 is used to produce 11-dehydro-thromboxane B2 [PMID 3461463, 3823488, 8200461].
8beta-prostane is used to produce 2,3-dinor-8-epi-prostaglandin F1alpha, 2,3-dinor-8-epi-prostaglandin F2alpha.
11H-14,15-EETA is used to produce 11,14,15-trihydroxy-(5Z,8Z,12E)-icosatrienoic acid.
12(R)-HPETE is used to produce 12(R)-HETE [PMID 6816802, 8428933, 11115402].
14,15-EET is used to produce (5Z,8Z,11Z)-14,15-dihydroxyicosatrienoic acid [PMID 12468260, 15096040].
15H-11,12-EETA is used to produce 11,12,15-THETA.
5,6-EET is used to produce 5,6-DHET [PMID 12468260, 15096040].
8(S)-HPETE is used to produce 8(S)-HETE.
8,9-EET is used to produce (5Z,11Z,14Z)-8,9-dihydroxyicosatrienoic acid [PMID 12468260, 15096040].
5,6-Ep-15S-HETE is used to produce leukotriene A4.
1-myristoyl-sn-glycero-3-phosphocholine is used to produce Lecithin, PC(14:0/20:4(5Z,8Z,11Z,14Z)).
AKR1C3 controls production of 11-epi-prostaglandin F2alpha [PMID 3862115, 15047184].
ALOX12 controls production of 12(S)-HPETE [PMID 2217179, 2318885, 2377602, 8334154].
ALOX12B controls production of 12(R)-HPETE [PMID 9618483].
ALOX15 controls production of 15(S)-HPETE [PMID 1662607, 8334154, 11839751, 17662651, 18570379].
ALOX15B controls production of 8(S)-HPETE.
ALOX5 controls production of 5-HPETE; leukotriene A4 [PMID 3006030, 3118366, 3164719].
CBR1 controls production of prostaglandin F2alpha [PMID 7005231, 18493841].
CYP2B6 controls production of 11,12-EET [PMID 8651708]; 14,15-EET, 5,6-EET, 8,9-EET [PMID 8631948, 8651708, 8913342, 11451964].
CYP2C8 controls production of 11,12,15-THETA, 11,14,15-trihydroxy-(5Z,8Z,12E)-icosatrienoic acid, 11H-14,15-EETA, 15H-11,12-EETA, 16(R)-HETE.
Each of CYP2E1, CYP2J2 controls production of 19(S)-HETE.
CYP2U1 controls production of 19(S)-HETE, water; 20-HETE [PMID 9618440, 12432928, 14660610, 15258110, 15611369].
CYP4A11 controls production of water; 20-HETE [PMID 9618440, 12432928, 14660610, 15258110, 15611369, 30259074].
CYP4F2 controls production of 20-hydroxy-leukotriene B4 [PMID 9539102, 9799565].
CYP4F3 controls production of 20-HETE [PMID 30259074].
CYP4F8 controls production of 20-HETE, water.
EPHX2 controls production of (5Z,11Z,14Z)-8,9-dihydroxyicosatrienoic acid, (5Z,8Z,11Z)-14,15-dihydroxyicosatrienoic acid, (5Z,8Z,14Z)-11,12-dihydroxyicosatrienoic acid, 5,6-DHET [PMID 12468260, 15096040].
GGT1 controls production of L-glutamic acid; leukotriene D4 [PMID 6122208, 21447318].
GPX1 controls production of 15(S)-HETE [PMID 2501828]; glutathione disulfide; 5(S)-HETE [PMID 6816802, 8428933, 10549853, 11115402].
LTA4H controls production of leukotriene B4 [PMID 2827578, 2995393, 6490615, 17371808, 20840853].
LTC4S controls production of leukotriene C4 [PMID 7937884, 8052639, 10666225].
PLA2G4B controls production of 1-myristoyl-sn-glycero-3-phosphocholine, Lecithin, PC(14:0/20:4(5Z,8Z,11Z,14Z)), arachidonic acid.
PRXL2B controls production of prostaglandin F2alpha [PMID 18006499, 20950588].
PTGDS controls production of prostaglandin D2 [PMID 20667974].
PTGES controls production of prostaglandin E2 [PMID 10922363, 12835322, 17369862, 18682561, 19428335, 20042640].
PTGIS controls production of prostaglandin I2 [PMID 15115769, 17641676].
Each of PTGS1, PTGS2 controls production of prostaglandin H2 [PMID 1380156, 4514999, 7947975, 9139685]; prostaglandin G2 [PMID 4521806, 4776443].
TBXAS1 controls production of thromboxane A2 [PMID 7925341, 11465543].
Each of 5-HPETE, 15(S)-HPETE, leukotriene A4 reacts with glutathione.
dioxygen reacts with arachidonic acid.
arachidonic acid reacts with 1-myristoyl-sn-glycero-3-phosphocholine.